MNXR131398: reaction in the MetaNetX namespace

Reaction: GMP + tryptamine = Tryptamine 5'-guanosine phosphoramidate + H2O
Not balanced or not checked.
EC numbers: 3

The same reaction in each source database:
- SABIO-RK 12594: H2O + Tryptamine 5'-guanosine phosphoramidate = GMP + Tryptamine
